alpha-pinene (part 5 of 25)
Homo sapiens, Comparative Toxicogenomics Database, MeSH C005451

- [Acrolein co-treated with methacrylaldehyde co-treated with alpha-pinene co-treated with Ozone] results in increased expression of CHI3L1 mRNA (PMID 32699268)
- [Air Pollutants results in increased abundance of [Acrolein co-treated with methacrylaldehyde co-treated with alpha-pinene co-treated with Ozone]] which results in increased expression of CHI3L1 mRNA (PMID 32699268)
- [Acrolein co-treated with methacrylaldehyde co-treated with alpha-pinene co-treated with Ozone] results in increased oxidation of CHMP7 mRNA (PMID 32699268)
- [Air Pollutants results in increased abundance of [Acrolein co-treated with methacrylaldehyde co-treated with alpha-pinene co-treated with Ozone]] which results in increased oxidation of CHMP7 mRNA (PMID 32699268)
- [Acrolein co-treated with methacrylaldehyde co-treated with alpha-pinene co-treated with Ozone] results in increased oxidation of CHN1 mRNA (PMID 32699268)
- [Air Pollutants results in increased abundance of [Acrolein co-treated with methacrylaldehyde co-treated with alpha-pinene co-treated with Ozone]] which results in increased oxidation of CHN1 mRNA (PMID 32699268)
- [Acrolein co-treated with methacrylaldehyde co-treated with alpha-pinene co-treated with Ozone] results in decreased expression of CHORDC1 mRNA (PMID 32699268)
- [Air Pollutants results in increased abundance of [Acrolein co-treated with methacrylaldehyde co-treated with alpha-pinene co-treated with Ozone]] which results in decreased expression of CHORDC1 mRNA (PMID 32699268)
- [Acrolein co-treated with methacrylaldehyde co-treated with alpha-pinene co-treated with Ozone] results in increased expression of CHTF18 mRNA (PMID 32699268)
- [Air Pollutants results in increased abundance of [Acrolein co-treated with methacrylaldehyde co-treated with alpha-pinene co-treated with Ozone]] which results in increased expression of CHTF18 mRNA (PMID 32699268)
- [Acrolein co-treated with methacrylaldehyde co-treated with alpha-pinene co-treated with Ozone] results in increased oxidation of CIAO3 mRNA (PMID 32699268)
- [Air Pollutants results in increased abundance of [Acrolein co-treated with methacrylaldehyde co-treated with alpha-pinene co-treated with Ozone]] which results in increased oxidation of CIAO3 mRNA (PMID 32699268)
- [Acrolein co-treated with methacrylaldehyde co-treated with alpha-pinene co-treated with Ozone] results in increased expression of and results in increased oxidation of CIZ1 mRNA (PMID 32699268)
- [Air Pollutants results in increased abundance of [Acrolein co-treated with methacrylaldehyde co-treated with alpha-pinene co-treated with Ozone]] which results in increased expression of and results in increased oxidation of CIZ1 mRNA (PMID 32699268)
- [Acrolein co-treated with methacrylaldehyde co-treated with alpha-pinene co-treated with Ozone] results in increased oxidation of CKAP5 mRNA (PMID 32699268)
- [Air Pollutants results in increased abundance of [Acrolein co-treated with methacrylaldehyde co-treated with alpha-pinene co-treated with Ozone]] which results in increased oxidation of CKAP5 mRNA (PMID 32699268)
- [Acrolein co-treated with methacrylaldehyde co-treated with alpha-pinene co-treated with Ozone] results in increased oxidation of CLASP1 mRNA (PMID 32699268)
- [Air Pollutants results in increased abundance of [Acrolein co-treated with methacrylaldehyde co-treated with alpha-pinene co-treated with Ozone]] which results in increased oxidation of CLASP1 mRNA (PMID 32699268)
- [Acrolein co-treated with methacrylaldehyde co-treated with alpha-pinene co-treated with Ozone] results in increased expression of and results in increased oxidation of CLASRP mRNA (PMID 32699268)
- [Air Pollutants results in increased abundance of [Acrolein co-treated with methacrylaldehyde co-treated with alpha-pinene co-treated with Ozone]] which results in increased expression of and results in increased oxidation of CLASRP mRNA (PMID 32699268)
- [Acrolein co-treated with methacrylaldehyde co-treated with alpha-pinene co-treated with Ozone] results in increased oxidation of CLCN3 mRNA (PMID 32699268)
- [Air Pollutants results in increased abundance of [Acrolein co-treated with methacrylaldehyde co-treated with alpha-pinene co-treated with Ozone]] which results in increased oxidation of CLCN3 mRNA (PMID 32699268)
- [Acrolein co-treated with methacrylaldehyde co-treated with alpha-pinene co-treated with Ozone] results in decreased expression of and results in increased oxidation of CLCN7 mRNA (PMID 32699268)
- [Air Pollutants results in increased abundance of [Acrolein co-treated with methacrylaldehyde co-treated with alpha-pinene co-treated with Ozone]] which results in decreased expression of and results in increased oxidation of CLCN7 mRNA (PMID 32699268)
- [Acrolein co-treated with methacrylaldehyde co-treated with alpha-pinene co-treated with Ozone] results in increased expression of CLDN11 mRNA (PMID 32699268)
- [Air Pollutants results in increased abundance of [Acrolein co-treated with methacrylaldehyde co-treated with alpha-pinene co-treated with Ozone]] which results in increased expression of CLDN11 mRNA (PMID 32699268)
- [Acrolein co-treated with methacrylaldehyde co-treated with alpha-pinene co-treated with Ozone] results in increased expression of CLDN12 mRNA (PMID 32699268)
- [Air Pollutants results in increased abundance of [Acrolein co-treated with methacrylaldehyde co-treated with alpha-pinene co-treated with Ozone]] which results in increased expression of CLDN12 mRNA (PMID 32699268)
- [Acrolein co-treated with methacrylaldehyde co-treated with alpha-pinene co-treated with Ozone] results in decreased expression of and results in increased oxidation of CLDND1 mRNA (PMID 32699268)
- [Air Pollutants results in increased abundance of [Acrolein co-treated with methacrylaldehyde co-treated with alpha-pinene co-treated with Ozone]] which results in decreased expression of and results in increased oxidation of CLDND1 mRNA (PMID 32699268)
- [Acrolein co-treated with methacrylaldehyde co-treated with alpha-pinene co-treated with Ozone] results in increased oxidation of CLIP1 mRNA (PMID 32699268)
- [Air Pollutants results in increased abundance of [Acrolein co-treated with methacrylaldehyde co-treated with alpha-pinene co-treated with Ozone]] which results in increased oxidation of CLIP1 mRNA (PMID 32699268)
- [Acrolein co-treated with methacrylaldehyde co-treated with alpha-pinene co-treated with Ozone] results in increased oxidation of CLIP4 mRNA (PMID 32699268)
- [Air Pollutants results in increased abundance of [Acrolein co-treated with methacrylaldehyde co-treated with alpha-pinene co-treated with Ozone]] which results in increased oxidation of CLIP4 mRNA (PMID 32699268)
- [Acrolein co-treated with methacrylaldehyde co-treated with alpha-pinene co-treated with Ozone] results in decreased expression of and results in increased oxidation of CLK1 mRNA (PMID 32699268)
- [Air Pollutants results in increased abundance of [Acrolein co-treated with methacrylaldehyde co-treated with alpha-pinene co-treated with Ozone]] which results in decreased expression of and results in increased oxidation of CLK1 mRNA (PMID 32699268)
- [Acrolein co-treated with methacrylaldehyde co-treated with alpha-pinene co-treated with Ozone] results in increased oxidation of CLK4 mRNA (PMID 32699268)
- [Air Pollutants results in increased abundance of [Acrolein co-treated with methacrylaldehyde co-treated with alpha-pinene co-treated with Ozone]] which results in increased oxidation of CLK4 mRNA (PMID 32699268)
- [Acrolein co-treated with methacrylaldehyde co-treated with alpha-pinene co-treated with Ozone] results in increased oxidation of CLMP mRNA (PMID 32699268)
- [Air Pollutants results in increased abundance of [Acrolein co-treated with methacrylaldehyde co-treated with alpha-pinene co-treated with Ozone]] which results in increased oxidation of CLMP mRNA (PMID 32699268)
- [Acrolein co-treated with methacrylaldehyde co-treated with alpha-pinene co-treated with Ozone] results in increased expression of and results in increased oxidation of CLN3 mRNA (PMID 32699268)
- [Air Pollutants results in increased abundance of [Acrolein co-treated with methacrylaldehyde co-treated with alpha-pinene co-treated with Ozone]] which results in increased expression of and results in increased oxidation of CLN3 mRNA (PMID 32699268)
- [Acrolein co-treated with methacrylaldehyde co-treated with alpha-pinene co-treated with Ozone] results in increased expression of CLOCK mRNA (PMID 32699268)
- [Air Pollutants results in increased abundance of [Acrolein co-treated with methacrylaldehyde co-treated with alpha-pinene co-treated with Ozone]] which results in increased expression of CLOCK mRNA (PMID 32699268)
- [Acrolein co-treated with methacrylaldehyde co-treated with alpha-pinene co-treated with Ozone] results in increased oxidation of CLPB mRNA (PMID 32699268)
- [Air Pollutants results in increased abundance of [Acrolein co-treated with methacrylaldehyde co-treated with alpha-pinene co-treated with Ozone]] which results in increased oxidation of CLPB mRNA (PMID 32699268)
- [Acrolein co-treated with methacrylaldehyde co-treated with alpha-pinene co-treated with Ozone] results in increased oxidation of CLPP mRNA (PMID 32699268)
- [Air Pollutants results in increased abundance of [Acrolein co-treated with methacrylaldehyde co-treated with alpha-pinene co-treated with Ozone]] which results in increased oxidation of CLPP mRNA (PMID 32699268)
- [Acrolein co-treated with methacrylaldehyde co-treated with alpha-pinene co-treated with Ozone] results in increased oxidation of CLPTM1 mRNA (PMID 32699268)
- [Air Pollutants results in increased abundance of [Acrolein co-treated with methacrylaldehyde co-treated with alpha-pinene co-treated with Ozone]] which results in increased oxidation of CLPTM1 mRNA (PMID 32699268)
- [Acrolein co-treated with methacrylaldehyde co-treated with alpha-pinene co-treated with Ozone] results in decreased expression of CLTCL1 mRNA (PMID 32699268)
- [Air Pollutants results in increased abundance of [Acrolein co-treated with methacrylaldehyde co-treated with alpha-pinene co-treated with Ozone]] which results in decreased expression of CLTCL1 mRNA (PMID 32699268)
- [Acrolein co-treated with methacrylaldehyde co-treated with alpha-pinene co-treated with Ozone] results in decreased expression of CLUH mRNA (PMID 32699268)
- [Air Pollutants results in increased abundance of [Acrolein co-treated with methacrylaldehyde co-treated with alpha-pinene co-treated with Ozone]] which results in decreased expression of CLUH mRNA (PMID 32699268)
- [Acrolein co-treated with methacrylaldehyde co-treated with alpha-pinene co-treated with Ozone] results in increased oxidation of CNOT8 mRNA (PMID 32699268)
- [Air Pollutants results in increased abundance of [Acrolein co-treated with methacrylaldehyde co-treated with alpha-pinene co-treated with Ozone]] which results in increased oxidation of CNOT8 mRNA (PMID 32699268)
- [Acrolein co-treated with methacrylaldehyde co-treated with alpha-pinene co-treated with Ozone] results in increased oxidation of CNP mRNA (PMID 32699268)
- [Air Pollutants results in increased abundance of [Acrolein co-treated with methacrylaldehyde co-treated with alpha-pinene co-treated with Ozone]] which results in increased oxidation of CNP mRNA (PMID 32699268)
- [Acrolein co-treated with methacrylaldehyde co-treated with alpha-pinene co-treated with Ozone] results in increased oxidation of CNTNAP1 mRNA (PMID 32699268)
- [Air Pollutants results in increased abundance of [Acrolein co-treated with methacrylaldehyde co-treated with alpha-pinene co-treated with Ozone]] which results in increased oxidation of CNTNAP1 mRNA (PMID 32699268)
- [Acrolein co-treated with methacrylaldehyde co-treated with alpha-pinene co-treated with Ozone] results in increased expression of CNTRL mRNA (PMID 32699268)
- [Air Pollutants results in increased abundance of [Acrolein co-treated with methacrylaldehyde co-treated with alpha-pinene co-treated with Ozone]] which results in increased expression of CNTRL mRNA (PMID 32699268)
- [Acrolein co-treated with methacrylaldehyde co-treated with alpha-pinene co-treated with Ozone] results in increased oxidation of COG2 mRNA (PMID 32699268)
- [Air Pollutants results in increased abundance of [Acrolein co-treated with methacrylaldehyde co-treated with alpha-pinene co-treated with Ozone]] which results in increased oxidation of COG2 mRNA (PMID 32699268)
- [Acrolein co-treated with methacrylaldehyde co-treated with alpha-pinene co-treated with Ozone] results in decreased expression of COG4 mRNA (PMID 32699268)
- [Air Pollutants results in increased abundance of [Acrolein co-treated with methacrylaldehyde co-treated with alpha-pinene co-treated with Ozone]] which results in decreased expression of COG4 mRNA (PMID 32699268)
- [Acrolein co-treated with methacrylaldehyde co-treated with alpha-pinene co-treated with Ozone] results in decreased expression of and results in increased oxidation of COL12A1 mRNA (PMID 32699268)
- [Air Pollutants results in increased abundance of [Acrolein co-treated with methacrylaldehyde co-treated with alpha-pinene co-treated with Ozone]] which results in decreased expression of and results in increased oxidation of COL12A1 mRNA (PMID 32699268)
- [Acrolein co-treated with methacrylaldehyde co-treated with alpha-pinene co-treated with Ozone] results in decreased expression of and results in increased oxidation of COL17A1 mRNA (PMID 32699268)
- [Air Pollutants results in increased abundance of [Acrolein co-treated with methacrylaldehyde co-treated with alpha-pinene co-treated with Ozone]] which results in decreased expression of and results in increased oxidation of COL17A1 mRNA (PMID 32699268)
- [Acrolein co-treated with methacrylaldehyde co-treated with alpha-pinene co-treated with Ozone] results in increased expression of COL1A1 mRNA (PMID 32699268)
- [Air Pollutants results in increased abundance of [Acrolein co-treated with methacrylaldehyde co-treated with alpha-pinene co-treated with Ozone]] which results in increased expression of COL1A1 mRNA (PMID 32699268)
- [Acrolein co-treated with methacrylaldehyde co-treated with alpha-pinene co-treated with Ozone] affects the expression of and affects the oxidation of COL4A6 mRNA (PMID 32699268)
- [Air Pollutants results in increased abundance of [Acrolein co-treated with methacrylaldehyde co-treated with alpha-pinene co-treated with Ozone]] which affects the expression of and affects the oxidation of COL4A6 mRNA (PMID 32699268)
- [Acrolein co-treated with methacrylaldehyde co-treated with alpha-pinene co-treated with Ozone] results in decreased expression of COL5A2 mRNA (PMID 32699268)
- [Air Pollutants results in increased abundance of [Acrolein co-treated with methacrylaldehyde co-treated with alpha-pinene co-treated with Ozone]] which results in decreased expression of COL5A2 mRNA (PMID 32699268)
- [Acrolein co-treated with methacrylaldehyde co-treated with alpha-pinene co-treated with Ozone] results in increased oxidation of COPA mRNA (PMID 32699268)
- [Air Pollutants results in increased abundance of [Acrolein co-treated with methacrylaldehyde co-treated with alpha-pinene co-treated with Ozone]] which results in increased oxidation of COPA mRNA (PMID 32699268)
- [Acrolein co-treated with methacrylaldehyde co-treated with alpha-pinene co-treated with Ozone] results in increased oxidation of COPG2 mRNA (PMID 32699268)
- [Air Pollutants results in increased abundance of [Acrolein co-treated with methacrylaldehyde co-treated with alpha-pinene co-treated with Ozone]] which results in increased oxidation of COPG2 mRNA (PMID 32699268)
- [Acrolein co-treated with methacrylaldehyde co-treated with alpha-pinene co-treated with Ozone] results in increased oxidation of COPS4 mRNA (PMID 32699268)
- [Air Pollutants results in increased abundance of [Acrolein co-treated with methacrylaldehyde co-treated with alpha-pinene co-treated with Ozone]] which results in increased oxidation of COPS4 mRNA (PMID 32699268)
- [Acrolein co-treated with methacrylaldehyde co-treated with alpha-pinene co-treated with Ozone] results in increased oxidation of COPZ1 mRNA (PMID 32699268)
- [Air Pollutants results in increased abundance of [Acrolein co-treated with methacrylaldehyde co-treated with alpha-pinene co-treated with Ozone]] which results in increased oxidation of COPZ1 mRNA (PMID 32699268)
- [Acrolein co-treated with methacrylaldehyde co-treated with alpha-pinene co-treated with Ozone] results in increased expression of CORO1C mRNA (PMID 32699268)
- [Air Pollutants results in increased abundance of [Acrolein co-treated with methacrylaldehyde co-treated with alpha-pinene co-treated with Ozone]] which results in increased expression of CORO1C mRNA (PMID 32699268)
- [Acrolein co-treated with methacrylaldehyde co-treated with alpha-pinene co-treated with Ozone] results in increased expression of CORO7 mRNA (PMID 32699268)
- [Air Pollutants results in increased abundance of [Acrolein co-treated with methacrylaldehyde co-treated with alpha-pinene co-treated with Ozone]] which results in increased expression of CORO7 mRNA (PMID 32699268)
- [Acrolein co-treated with methacrylaldehyde co-treated with alpha-pinene co-treated with Ozone] results in increased oxidation of COX7B mRNA (PMID 32699268)
- [Air Pollutants results in increased abundance of [Acrolein co-treated with methacrylaldehyde co-treated with alpha-pinene co-treated with Ozone]] which results in increased oxidation of COX7B mRNA (PMID 32699268)
- [Acrolein co-treated with methacrylaldehyde co-treated with alpha-pinene co-treated with Ozone] results in increased oxidation of CPEB4 mRNA (PMID 32699268)
- [Air Pollutants results in increased abundance of [Acrolein co-treated with methacrylaldehyde co-treated with alpha-pinene co-treated with Ozone]] which results in increased oxidation of CPEB4 mRNA (PMID 32699268)
- [Acrolein co-treated with methacrylaldehyde co-treated with alpha-pinene co-treated with Ozone] results in decreased expression of CPLANE1 mRNA (PMID 32699268)
- [Air Pollutants results in increased abundance of [Acrolein co-treated with methacrylaldehyde co-treated with alpha-pinene co-treated with Ozone]] which results in decreased expression of CPLANE1 mRNA (PMID 32699268)
- [Acrolein co-treated with methacrylaldehyde co-treated with alpha-pinene co-treated with Ozone] results in increased oxidation of CPS1 mRNA (PMID 32699268)
- [Air Pollutants results in increased abundance of [Acrolein co-treated with methacrylaldehyde co-treated with alpha-pinene co-treated with Ozone]] which results in increased oxidation of CPS1 mRNA (PMID 32699268)
- [Acrolein co-treated with methacrylaldehyde co-treated with alpha-pinene co-treated with Ozone] results in decreased expression of CPT1B mRNA (PMID 32699268)
- [Air Pollutants results in increased abundance of [Acrolein co-treated with methacrylaldehyde co-treated with alpha-pinene co-treated with Ozone]] which results in decreased expression of CPT1B mRNA (PMID 32699268)
- [Acrolein co-treated with methacrylaldehyde co-treated with alpha-pinene co-treated with Ozone] results in increased oxidation of CRACD mRNA (PMID 32699268)
- [Air Pollutants results in increased abundance of [Acrolein co-treated with methacrylaldehyde co-treated with alpha-pinene co-treated with Ozone]] which results in increased oxidation of CRACD mRNA (PMID 32699268)
- [Acrolein co-treated with methacrylaldehyde co-treated with alpha-pinene co-treated with Ozone] results in increased oxidation of CREB1 mRNA (PMID 32699268)
- [Air Pollutants results in increased abundance of [Acrolein co-treated with methacrylaldehyde co-treated with alpha-pinene co-treated with Ozone]] which results in increased oxidation of CREB1 mRNA (PMID 32699268)
- [Acrolein co-treated with methacrylaldehyde co-treated with alpha-pinene co-treated with Ozone] results in increased expression of CRELD2 mRNA (PMID 32699268)
- [Air Pollutants results in increased abundance of [Acrolein co-treated with methacrylaldehyde co-treated with alpha-pinene co-treated with Ozone]] which results in increased expression of CRELD2 mRNA (PMID 32699268)
- [Acrolein co-treated with methacrylaldehyde co-treated with alpha-pinene co-treated with Ozone] results in increased oxidation of CRLS1 mRNA (PMID 32699268)
- [Air Pollutants results in increased abundance of [Acrolein co-treated with methacrylaldehyde co-treated with alpha-pinene co-treated with Ozone]] which results in increased oxidation of CRLS1 mRNA (PMID 32699268)
- [Acrolein co-treated with methacrylaldehyde co-treated with alpha-pinene co-treated with Ozone] results in increased expression of CRY1 mRNA (PMID 32699268)
- [Air Pollutants results in increased abundance of [Acrolein co-treated with methacrylaldehyde co-treated with alpha-pinene co-treated with Ozone]] which results in increased expression of CRY1 mRNA (PMID 32699268)
- [Acrolein co-treated with methacrylaldehyde co-treated with alpha-pinene co-treated with Ozone] results in increased expression of CSNK1G3 mRNA (PMID 32699268)
- [Air Pollutants results in increased abundance of [Acrolein co-treated with methacrylaldehyde co-treated with alpha-pinene co-treated with Ozone]] which results in increased expression of CSNK1G3 mRNA (PMID 32699268)
- [Acrolein co-treated with methacrylaldehyde co-treated with alpha-pinene co-treated with Ozone] results in increased oxidation of CSNK2A1 mRNA (PMID 32699268)
- [Air Pollutants results in increased abundance of [Acrolein co-treated with methacrylaldehyde co-treated with alpha-pinene co-treated with Ozone]] which results in increased oxidation of CSNK2A1 mRNA (PMID 32699268)
- [Acrolein co-treated with methacrylaldehyde co-treated with alpha-pinene co-treated with Ozone] results in decreased expression of and results in increased oxidation of CSRNP1 mRNA (PMID 32699268)
- [Air Pollutants results in increased abundance of [Acrolein co-treated with methacrylaldehyde co-treated with alpha-pinene co-treated with Ozone]] which results in decreased expression of and results in increased oxidation of CSRNP1 mRNA (PMID 32699268)
- [Acrolein co-treated with methacrylaldehyde co-treated with alpha-pinene co-treated with Ozone] results in decreased expression of CSRP1 mRNA (PMID 32699268)
- [Air Pollutants results in increased abundance of [Acrolein co-treated with methacrylaldehyde co-treated with alpha-pinene co-treated with Ozone]] which results in decreased expression of CSRP1 mRNA (PMID 32699268)
- [Acrolein co-treated with methacrylaldehyde co-treated with alpha-pinene co-treated with Ozone] results in increased oxidation of CSTF1 mRNA (PMID 32699268)
- [Air Pollutants results in increased abundance of [Acrolein co-treated with methacrylaldehyde co-treated with alpha-pinene co-treated with Ozone]] which results in increased oxidation of CSTF1 mRNA (PMID 32699268)
- [Acrolein co-treated with methacrylaldehyde co-treated with alpha-pinene co-treated with Ozone] results in increased oxidation of CSTPP1 mRNA (PMID 32699268)
- [Air Pollutants results in increased abundance of [Acrolein co-treated with methacrylaldehyde co-treated with alpha-pinene co-treated with Ozone]] which results in increased oxidation of CSTPP1 mRNA (PMID 32699268)
- [Acrolein co-treated with methacrylaldehyde co-treated with alpha-pinene co-treated with Ozone] results in increased oxidation of CTBP1 mRNA (PMID 32699268)
- [Air Pollutants results in increased abundance of [Acrolein co-treated with methacrylaldehyde co-treated with alpha-pinene co-treated with Ozone]] which results in increased oxidation of CTBP1 mRNA (PMID 32699268)
- [Acrolein co-treated with methacrylaldehyde co-treated with alpha-pinene co-treated with Ozone] results in decreased expression of CTC1 mRNA (PMID 32699268)
- [Air Pollutants results in increased abundance of [Acrolein co-treated with methacrylaldehyde co-treated with alpha-pinene co-treated with Ozone]] which results in decreased expression of CTC1 mRNA (PMID 32699268)
- [Acrolein co-treated with methacrylaldehyde co-treated with alpha-pinene co-treated with Ozone] results in decreased expression of CTCF mRNA (PMID 32699268)
- [Air Pollutants results in increased abundance of [Acrolein co-treated with methacrylaldehyde co-treated with alpha-pinene co-treated with Ozone]] which results in decreased expression of CTCF mRNA (PMID 32699268)
- [Acrolein co-treated with methacrylaldehyde co-treated with alpha-pinene co-treated with Ozone] results in increased oxidation of CTDSP1 mRNA (PMID 32699268)
- [Air Pollutants results in increased abundance of [Acrolein co-treated with methacrylaldehyde co-treated with alpha-pinene co-treated with Ozone]] which results in increased oxidation of CTDSP1 mRNA (PMID 32699268)
- [Acrolein co-treated with methacrylaldehyde co-treated with alpha-pinene co-treated with Ozone] results in increased expression of and results in increased oxidation of CTNNA1 mRNA (PMID 32699268)
- [Air Pollutants results in increased abundance of [Acrolein co-treated with methacrylaldehyde co-treated with alpha-pinene co-treated with Ozone]] which results in increased expression of and results in increased oxidation of CTNNA1 mRNA (PMID 32699268)
- [Acrolein co-treated with methacrylaldehyde co-treated with alpha-pinene co-treated with Ozone] results in increased oxidation of CTNNAL1 mRNA (PMID 32699268)
- [Air Pollutants results in increased abundance of [Acrolein co-treated with methacrylaldehyde co-treated with alpha-pinene co-treated with Ozone]] which results in increased oxidation of CTNNAL1 mRNA (PMID 32699268)
- [Acrolein co-treated with methacrylaldehyde co-treated with alpha-pinene co-treated with Ozone] affects the expression of and affects the oxidation of CTNNB1 mRNA (PMID 32699268)
- [Air Pollutants results in increased abundance of [Acrolein co-treated with methacrylaldehyde co-treated with alpha-pinene co-treated with Ozone]] which affects the expression of and affects the oxidation of CTNNB1 mRNA (PMID 32699268)
- [Acrolein co-treated with methacrylaldehyde co-treated with alpha-pinene co-treated with Ozone] results in increased expression of and results in increased oxidation of CTNND1 mRNA (PMID 32699268)
- [Air Pollutants results in increased abundance of [Acrolein co-treated with methacrylaldehyde co-treated with alpha-pinene co-treated with Ozone]] which results in increased expression of and results in increased oxidation of CTNND1 mRNA (PMID 32699268)
- [Acrolein co-treated with methacrylaldehyde co-treated with alpha-pinene co-treated with Ozone] results in decreased expression of and results in increased oxidation of CTPS1 mRNA (PMID 32699268)
- [Air Pollutants results in increased abundance of [Acrolein co-treated with methacrylaldehyde co-treated with alpha-pinene co-treated with Ozone]] which results in decreased expression of and results in increased oxidation of CTPS1 mRNA (PMID 32699268)
- [Acrolein co-treated with methacrylaldehyde co-treated with alpha-pinene co-treated with Ozone] results in increased oxidation of CTSD mRNA (PMID 32699268)
- [Air Pollutants results in increased abundance of [Acrolein co-treated with methacrylaldehyde co-treated with alpha-pinene co-treated with Ozone]] which results in increased oxidation of CTSD mRNA (PMID 32699268)
- [Acrolein co-treated with methacrylaldehyde co-treated with alpha-pinene co-treated with Ozone] results in increased expression of CUEDC1 mRNA (PMID 32699268)
- [Air Pollutants results in increased abundance of [Acrolein co-treated with methacrylaldehyde co-treated with alpha-pinene co-treated with Ozone]] which results in increased expression of CUEDC1 mRNA (PMID 32699268)
- [Acrolein co-treated with methacrylaldehyde co-treated with alpha-pinene co-treated with Ozone] results in increased oxidation of CUL3 mRNA (PMID 32699268)
- [Air Pollutants results in increased abundance of [Acrolein co-treated with methacrylaldehyde co-treated with alpha-pinene co-treated with Ozone]] which results in increased oxidation of CUL3 mRNA (PMID 32699268)
- [Acrolein co-treated with methacrylaldehyde co-treated with alpha-pinene co-treated with Ozone] results in decreased expression of CUL4A mRNA (PMID 32699268)
- [Air Pollutants results in increased abundance of [Acrolein co-treated with methacrylaldehyde co-treated with alpha-pinene co-treated with Ozone]] which results in decreased expression of CUL4A mRNA (PMID 32699268)
- [Acrolein co-treated with methacrylaldehyde co-treated with alpha-pinene co-treated with Ozone] results in increased oxidation of CUX1 mRNA (PMID 32699268)
- [Air Pollutants results in increased abundance of [Acrolein co-treated with methacrylaldehyde co-treated with alpha-pinene co-treated with Ozone]] which results in increased oxidation of CUX1 mRNA (PMID 32699268)
- [Acrolein co-treated with methacrylaldehyde co-treated with alpha-pinene co-treated with Ozone] results in increased oxidation of CXXC1 mRNA (PMID 32699268)
